RAD21-Cohesin-Subunits (cpd28034) in ModelSEED biochemistry

Synonyms: a RAD21 cohesin subunit

MetaCyc RAD21-Cohesin-Subunits

Consumed in:
- RAD21-Cohesin-Subunits <=> 2 Peptides (rxn22055, EC 3.4.22.49)
- H2O + RAD21-Cohesin-Subunits <=> 2 Peptides-holder (rxn45300, EC 3.4.22.49)